Dikicioglu2018 - Genome-scale metabolic model of Saccharomyces cerevisiae including comprehensive iron metabolism network (BioModels MODEL1709260000): Riboflavin metabolism
Organism: Saccharomyces cerevisiae S288C
11 reactions and 10 genes.
The model assigns no subsystems; reactions are grouped by the KEGG pathway of their KEGG reaction, so a group may be only a fragment of its pathway.

reaction | equation | compartment | EC | gene rule | PMID
r_0038: 3,4-dihydroxy-2-butanone-4-phosphate synthase | D-ribulose 5-phosphate -> 2-hydroxy-3-oxobutyl phosphate + formate + H+ | cytoplasm | - | RIB3 [YDR487C] | 12595523
r_0967: riboflavin synthase | 2-hydroxy-3-oxobutyl phosphate + 5-amino-6-(D-ribitylamino)uracil -> 6,7-dimethyl-8-(1-D-ribityl)lumazine + 2 H2O + phosphate | cytoplasm | - | RIB4 [YOL143C] | -
r_0968: riboflavin synthase | 2 6,7-dimethyl-8-(1-D-ribityl)lumazine -> 5-amino-6-(D-ribitylamino)uracil + riboflavin | cytoplasm | - | RIB5 [YBR256C] | -
r_0965: riboflavin kinase | ATP + riboflavin -> ADP + FMN + H+ | cytoplasm | - | FMN1 [YDR236C] | -
r_0440: FMN adenylyltransferase | ATP + FMN + H+ -> diphosphate + FAD | cytoplasm | - | FAD1 [YDL045C] | -
r_0441: FMN reductase | FMN + H+ + NADH -> FMNH2 + NAD | cytoplasm | - | LOT6 [YLR011W] | 15184374
r_0442: FMN reductase | FMN + H+ + NADPH -> FMNH2 + NADP(+) | cytoplasm | - | LOT6 [YLR011W] | 15184374
r_0116: acid phosphatase (secreted) | FMN + H2O -> phosphate + riboflavin | extracellular | - | PHO11 [YAR071W] or PHO5 [YBR093C] | 13405892
r_0525: GTP cyclohydrolase II | GTP + 3 H2O -> 2,5-diamino-4-hydroxy-6-(5-phosphoribosylamino)pyrimidine + diphosphate + formate + 2 H+ | cytoplasm | - | RIB1 [YBL033C] | -
r_0015: 2,5-diamino-6-ribosylamino-4(3H)-pyrimidinone 5'-phosphate reductase (NADPH) | 2,5-diamino-4-hydroxy-6-(5-phosphoribosylamino)pyrimidine + H+ + NADPH -> 2,5-diamino-6-(5-phosphono)ribitylamino-4(3H)-pyrimidinone + NADP(+) | cytoplasm | - | RIB7 [YBR153W] | 9068650
r_0966: riboflavin kinase | ATP + riboflavin -> ADP + FMN + H+ | mitochondrion | - | FMN1 [YDR236C] | -